Tricarboxylic acid (TCA) cycle

Organism: Theileria annulata Ankara
Source: Library of Apicomplexan Metabolic Pathways (LAMP)

Tricarboxylic acid cycle also called citrate cycle and Krebs cycle is the third step in aerobic respiration. In eukaryotes, this process takes place in the mitochondrial matrix. It utilises acetyl-CoA from pyruvate oxidation or fatty acid/protein degradation as substrate. In addition, each cycle utilises 2 H2O molecules and generates CO2 and coenzyme-A. This is a cycle of eight enzymes catalysing nine reactions where oxaloacetate, which reacts with acetyl-CoA in the first step, is replenished in the last step. The reverse of this cycle called reverse or reductive Krebs cycle also occurs in some bacteria which utilises CO2 and H2O to synthesise carbon compounds.
Genes for all the enzymes of this pathway are present in the Piroplasma genomes. It has been demonstrated that the TCA cycle is not involved in the energy generation at least in the intracellular schizont stage of Theileria parva. The enzyme assays carried out by Kiama et al showed that the activities of most of the enzymes of TCA cycle are extremely low (0.3 – 1.6 nmol/min/mg protein). The higher activities were seen with malate dehydrogenase (both malate oxidation (55.7 nmol/min/mg protein) and oxaloacetate reduction (15.5 nmol/min/mg protein)), fumarase (23.6 nmol/min/mg protein) and succinate dehydrogenase (6.1 nmol/min/mg protein). This suggests that only a branch of TCA cycle is active in the schizont stage [1]. The anaplerotic reactions in the pyruvate metabolism pathway lead to increased synthesis of oxaloacetate. Therefore, the enzymes malate dehydrogenase, fumerase and succinate dehydrogenase will operate in the reverse direction of TCA cycle, synthesising succinate. This may be due to the accumulation of oxaloacetate. It was also speculated that succinate might not be the end product and the formation of succinate is coupled to electron transport chain and pyrimidine synthesis as in Plasmodium falciparum. The investigations with radio-labelled substrates and enzyme assays in uninfected erythrocytes, erythrocytes infected with Babesia rodhaini and freed parasites also demonstrated the absence of complete TCA cycle. Incorporation of 14C-labelled fumarate and malate and high levels of malate dehydrogenase were also observed in B. rodhaini. There was no evidence of either succinate synthesis or metabolism observed with radio-labelling. In addition, the activity of succinate dehydrogenase enzyme was not detectable. This study also suggested that the pathway from oxaloacetate to 2-oxoglutarate generation is functional [2]. Despite the presence of all enzymes of TCA cycle in P. falciparum, functional pathway is absent at least in the asexual stages. Therefore, Plasmodium does not require TCA cycle for energy generation [3] and depends on glycolysis and fermentation alone for energy needs [4]. The evidence above suggests the same for asexual stages of Piroplasms. The need for functional TCA cycle in the vector stages of Piroplasma and Plamodia is not yet known.

Sources and fates of metabolites:
- substrate CoA, from CoA biosynthesis
- product Malate, used in Host
- substrate Glutamate, from Glutamate metabolism
- product Acetyl-CoA, used in Pyruvate metabolism
- substrate 2-oxoglutarate, from Pyruvate metabolism

Enzymes:
- Isocitrate dehydrogenase; EC Number: 1.1.1.42; Gene id: TA10850
- Malate:quinone oxidoreductase; EC Number: 1.1.5.4; Gene id: TA18100
- Oxoglutarate dehydrogenase E1 subunit (part of oxoglutarate dehydrogenase complex); EC Number: 1.2.4.2; Gene id: TA05275
- Succinate dehydrogenase; EC Number: 1.3.99.1; Gene id: TA03455
- Succinate dehydrogenase; EC Number: 1.3.99.1; Gene id: TA19430
- Dihydrolipoamide dehydrogenase (part of oxoglutarate dehydrogenase complex); EC Number: 1.8.1.4; Gene id: TA03445
- Dihydrolipoamide S-succinyl transferase (part of oxoglutarate dehydrogenase complex); EC Number: 2.3.1.61; Gene id: TA19690
- Citrate (si)-synthase; EC Number: 2.3.3.1; Gene id: TA14450
- Fumarate hydratase; EC Number: 4.2.1.2; Gene id: TA03430
- Aconitate hydratase; EC Number: 4.2.1.3; Gene id: TA17020
- Succinate-CoA ligase; EC Number: 6.2.1.4; Gene id: TA10625
- Succinate-CoA ligase; EC Number: 6.2.1.5; Gene id: TA02815
- Acetyl-CoA transporter; EC Number: none; Gene id: TA03590
- Mitochondrial carrier protein; EC Number: none; Gene id: TA04120
- Oxoglutarate/malate translocator; EC Number: none; Gene id: TA13260
